Pathway: riboflavin biosynthesis
Organism: Salinibacter ruber (strain DSM 13855 / M31)

Class: Cofactor biosynthesis

Sub-pathway: riboflavin from 2-hydroxy-3-oxobutyl phosphate and 5-amino-6-(D-ribitylamino)uracil
Step 1 of 2: 6,7-dimethyl-8-ribityllumazine synthase, gene ribH (SRU_1068), UniProt Q2S3N1, EC 2.5.1.78
  (2S)-2-hydroxy-3-oxobutyl phosphate + 5-amino-6-(D-ribitylamino)uracil = 6,7-dimethyl-8-(1-D-ribityl)lumazine + phosphate + 2 H2O + H(+) [RHEA:26152]
  Function: Catalyzes the formation of 6,7-dimethyl-8-ribityllumazine by condensation of 5-amino-6-(D-ribitylamino)uracil with 3,4-dihydroxy-2-butanone 4-phosphate. This is the penultimate step in the biosynthesis of riboflavin.
  Evidence for the pathway: by sequence model
